Organism: Staphylococcaceae
Source: RegPrecise 3
Regulator type: Transcription factor
Regulation mode: activator
Genomes: Staphylococcus aureus subsp. aureus N315 (5 genes); Staphylococcus epidermidis ATCC 12228 (4 genes); Staphylococcus haemolyticus JCSC1435 (4 genes); Staphylococcus saprophyticus subsp. saprophyticus ATCC 15305 (4 genes); Staphylococcus carnosus subsp. carnosus TM300 (5 genes); Staphylococcus capitis SK14 (4 genes)
Most common sites: ACACTTAGG-(12)-ACAGTTAGG, ACAGTTAAG-(12)-ACAGTTAGG, ACAGTTAAG-(12)-CTAGTTAAG, ACAGTTAAG-(12)-ACAGTTAAG, ACAGTTAGG-(12)-ACAGTTAAG, ACAGTTAGG-(12)-ACAGTTGGG

Regulated gene orthologs, most conserved first:
- agrB (quorum sensig autoregualated system, secretory protein for the AgrD export and processing): 6 of 6 genomes (SA1842, SE1635, SH0996, SSP0842, Sca_1545, STACA0001_2130)
- agrD (quorum sensig autoregualated system, signaling peptide): 6 of 6 genomes (SAS066, SE1636, SH0995, SSP0841, Sca_1546, STACA0001_2129)
- agrC (quorum sensig autoregualated system, two-component system sensor kinase): 6 of 6 genomes (SA1843, SE1637, SH0994, SSP0840, Sca_1547, STACA0001_2128)
- agrA (quorum sensig autoregualated system, response regulator): 6 of 6 genomes (SA1844, SE1638, SH0993, SSP0839, Sca_1549, STACA0001_2127)
- hld (delta-hemolysin): 1 of 6 genomes (SAS065)

Regulog: AgrA - Staphylococcaceae
Biological process: Virulence; Quorum sensing
Regulator family: LytTR
